Organism: Oceanospirillales/Alteromonadales
Source: RegPrecise 3
Regulator type: Transcription factor
Genomes: Oceanospirillum sp. MED92 (3 genes); Chromohalobacter salexigens DSM 3043 (5 genes)
Most common sites: CTGGACCAAT-(12)-CTGGCTCTAT, CTGTCACGGC-(12)-CTGGCTCTAT, CTGGCCAACC-(12)-CTGGCTCTAT

Regulated gene orthologs, most conserved first:
- tauA (Taurine-binding periplasmic protein TauA): 1 of 2 genomes (MED92_13206)
- tauB (Taurine transport ATP-binding protein TauB): 1 of 2 genomes (MED92_13201)
- tauC (Taurine transport system permease protein TauC): 1 of 2 genomes (MED92_13196)
- tpa (Taurine--pyruvate aminotransferase (EC 2.6.1.77)): 1 of 2 genomes (Csal_0158)
- Csal_0156 (Amino acid ABC transporter, extracellular solute-binding protein, family 3): 1 of 2 genomes (Csal_0156)
- Csal_0153 (Amino acid ABC transporter, ATP-binding protein): 1 of 2 genomes (Csal_0153)

Regulog: TauR - Oceanospirillales/Alteromonadales
Biological process: Taurine utilization
Effector: Taurine
Regulator family: GntR/MocR
